# The acyclic bolaamphiphile (ACBA) Family (TC 1.D.77)

Transporter Classification Database family. Class 1: Channels/Pores; subclass 1.D: Non-Ribosomally Synthesized Channels.

The acyclic bolaamphiphile (ACBA) Family

Bolaform surfactants, bolaphiles, alpha-omega-type surfactants or bolaampiphiles are amphiphilic molecules that have hydrophilic groups at both ends of a sufficiently long central hydrophobic carbon chain. Compared to single-headed amphiphiles, the introduction of a second head-group generally gives rise to higher solubility in water, an increase in the critcal micellar concentration (cmc), and a decrease in aggregation number. The aggregate morphologies of bolaamphiphiles include spheres, cylinders, disks, and vesicles. Bolaamphiphiles are also known to form helical structures, that can form monolayer microtubular self-assemblies. Acyclic bolaamphiphiles form ion channels in vesicles and planar bilayer membranes that resemble channels formed by related bismacrocyclic compounds. The functions of these ion channels do not depend on synthetically difficult macrocyclic subunits (Fyles et al. 2001).

The synthesis of macrocyclic tetraesters from 5-substituted isophthalic acids and 1,8-octane diol gave macrocylic metacyclophanes with the axially symmetric positions differentially protected. Dimer bis(metacyclophane)bolaamphiphiles is largely insoluble, but one derivative had membrane activity with high continuous conductance and the formation of discrete single-ion channels. This depended on how the compound was incorporated into the bilayer membrane (Cameron et al. 2002).

Ion channel activities of three bola-amphiphiles, derived from a bis-cyclophane bola-amphiphile through opening of the cyclophanes to acyclic structures, were found to form ion channels in planar bilayer membranes. All three compounds behaved similarly: the dominant channels formed by all three are Ohmic with specific conductance of 10 +/- 1 pS (NaCl electrolyte) and 39 +/- 1 pS (CsCl electrolyte). Single-ion permeability ratios, determined from dissymmetric electrolyte experiments, showed the selectivity P(Cs+) > P(Na+) > P(Cl-). Lower conductance channels were observed to act independently of the dominant channels. The lifetimes of the dominant channels range from 70 to 280 ms for the three compounds with some very long-lived openings (20-40 s) observed for two of the three. The lower conductance states have shorter lifetimes. Thus, bis-macrocyclic compounds are not essential for channel formation by bola-amphiphiles (Eggers et al. 2003).